CDKN1B: innate immunity interactions
Curated in InnateDB. Organism: Homo sapiens.

CCND1 interacts with CDKN1B (physical association). affinity chromatography technology, PMID 15695403; affinity chromatography technology, PMID 19556892; affinity chromatography technology, PMID 12036906; affinity chromatography technology, PMID 8978686; affinity chromatography technology, PMID 9311993; affinity chromatography technology, PMID 17254966; two hybrid, PMID 25416956
CDKN1B interacts with Akt1 (physical association). anti tag coimmunoprecipitation, kidney cell line, PMID 12042314
CDKN1B interacts with CDK2 (physical association). anti bait coimmunoprecipitation, PMID 17053782; coimmunoprecipitation, keratinocyte, keratinocyte cell line, PMID 9736735; coimmunoprecipitation, kidney cell line, PMID 15355997; affinity chromatography technology, PMID 15647383; affinity chromatography technology, PMID 15557281; affinity chromatography technology, PMID 12972555; affinity chromatography technology, PMID 15619620; affinity chromatography technology, PMID 12529437; affinity chromatography technology, PMID 12417722; affinity chromatography technology, PMID 15355997; affinity chromatography technology, PMID 18285702; affinity chromatography technology, PMID 11940657; affinity chromatography technology, PMID 19631451; affinity chromatography technology, PMID 16782892; affinity chromatography technology, PMID 9658399; affinity chromatography technology, PMID 9218599; affinity chromatography technology, PMID 10198259; affinity chromatography technology, PMID 8978686; affinity chromatography technology, PMID 12800980; affinity chromatography technology, PMID 9632134; affinity chromatography technology, PMID 10585280; affinity chromatography technology, PMID 18615582; affinity chromatography technology, PMID 18850315; affinity chromatography technology, PMID 9311993; affinity chromatography technology, PMID 9380407; affinity chromatography technology, PMID 17053782; affinity chromatography technology, PMID 9660939; affinity chromatography technology, PMID 17254967; affinity chromatography technology, PMID 16326706; proximity ligation assay, PMID 25241761; affinity chromatography technology, PMID 23602568; affinity chromatography technology, PMID 23455922; anti bait coimmunoprecipitation, PMID 24358021
CDKN1B interacts with CREB1 (physical association; CDKN1B dna). chromatin immunoprecipitation array, lymphocyte, chronic myeloid leukemia cell line, PMID 18160048
CDKN1B interacts with EGR1 (physical association; CDKN1B dna). chromatin immunoprecipitation assay, prostate cancer cell line, PMID 19032775
CDKN1B interacts with PIN1 (physical association). affinity chromatography technology, PMID 19584057; pull down, epithelial cell, embryonic kidney cell line, PMID 19584057
CDKN1B interacts with Rps6ka3 (physical association). anti tag coimmunoprecipitation, kidney cell line, PMID 14504289
CDKN1B interacts with SFN (physical association). anti tag coimmunoprecipitation, kidney cell line, PMID 14504289
CDKN1B interacts with SKP2 (physical association). coimmunoprecipitation, kidney cell line, PMID 15355997; anti tag coimmunoprecipitation, kidney cell line, PMID 12042314; affinity chromatography technology, PMID 15469821; affinity chromatography technology, PMID 15735731; affinity chromatography technology, PMID 12042314; affinity chromatography technology, PMID 21237244; affinity chromatography technology, PMID 19686743; affinity chromatography technology, PMID 15355997; affinity chromatography technology, PMID 20160482; affinity chromatography technology, PMID 10559916; affinity chromatography technology, PMID 20160477; affinity chromatography technology, PMID 15075339; affinity chromatography technology, PMID 18239684; affinity chromatography technology, PMID 24085301
CDKN1B interacts with YWHAB (physical association). anti tag coimmunoprecipitation, kidney cell line, PMID 17470459; anti tag coimmunoprecipitation, kidney cell line, PMID 14504289; coimmunoprecipitation, epithelial cell of lung, lung adenocarcinoma cell line, PMID 14504289
CDKN1B interacts with YWHAQ (physical association). anti tag coimmunoprecipitation, kidney cell line, PMID 17470459; anti tag coimmunoprecipitation, kidney cell line, PMID 12042314; anti tag coimmunoprecipitation, kidney cell line, PMID 14504289; affinity chromatography technology, PMID 12042314; coimmunoprecipitation, PMID 12042314; affinity chromatography technology, PMID 17470459
CDKN1B physically interacts with GRB2 (physical interaction). isothermal titration calorimetry, PMID 19523899; pull down, PMID 11278754
Complex of 3 interactors (physical association). anti tag coimmunoprecipitation, epithelial cell, embryonic kidney cell line, PMID 19584057
Complex of 3 interactors (physical association). coimmunoprecipitation, kidney cell line, PMID 15355997
EP300 interacts with CDKN1B (physical association; CDKN1B dna). chromatin immunoprecipitation assays, T cell, T-lymphocyte cell line, PMID 15286281
Phosphorylation of CDKN1B by Rps6ka3 (phosphorylation reaction; Rps6ka3 as enzyme, CDKN1B as enzyme target). in-gel kinase assay, PMID 14504289
Phosphorylation of CDKN1B by AKT1 (phosphorylation reaction; AKT1 as enzyme, CDKN1B as enzyme target). experimental interaction detection, PMID 12042314; in-gel kinase assay, PMID 16780593; protein kinase assay, PMID 16780593; in-gel kinase assay, kidney cell line, PMID 12042314; protein kinase assay, PMID 14504289; coimmunoprecipitation, PMID 12042314
Phosphorylation of CDKN1B by CDK2 (phosphorylation reaction; CDK2 as enzyme, CDKN1B as enzyme target). in-gel kinase assay, kidney cell line, PMID 12042314
Phosphorylation of CDKN1B by SGK1 (phosphorylation reaction; SGK1 as enzyme, CDKN1B as enzyme target). in-gel kinase assay, PMID 18570873
TSC2 interacts with CDKN1B (physical association). coimmunoprecipitation, kidney cell line, PMID 15355997; anti tag coimmunoprecipitation, kidney cell line, PMID 15355997; anti tag coimmunoprecipitation, kidney cell line, PMID 17470459; affinity chromatography technology, PMID 15355997; affinity chromatography technology, PMID 17470459
YWHAE interacts with CDKN1B (physical association). anti tag coimmunoprecipitation, kidney cell line, PMID 12042314; anti tag coimmunoprecipitation, kidney cell line, PMID 14504289; affinity chromatography technology, PMID 15057270
YWHAH interacts with CDKN1B (physical association). anti tag coimmunoprecipitation, kidney cell line, PMID 12042314; anti tag coimmunoprecipitation, kidney cell line, PMID 14504289